RHEA:33535: lanosteryl ester + H2O = lanosterol + a carboxylate + H(+)

Left side:
- lanosteryl ester: CHEBI:52394; formula C31H49O2R, charge 0; SMILES [1*]C(=O)O[C@H]1CC[C@]2(C)C3=C(CC[C@H]2C1(C)C)[C@]1(C)CC[C@H]([C@H](C)CCC=C(C)C)[C@@]1(C)CC3
- H2O [water]: CHEBI:15377; formula H2O, charge 0; SMILES O
Right side:
- lanosterol: CHEBI:16521; formula C30H50O, charge 0; SMILES CC(C)=CCC[C@@H](C)[C@H]1CC[C@@]2(C)C3=C(CC[C@]12C)[C@@]1(C)CC[C@H](O)C(C)(C)[C@@H]1CC3
- a carboxylate [carboxylic acid anion]: CHEBI:29067; formula CO2R, charge -1; SMILES [1*]C(=O)[O-]
- H(+) [hydron]: CHEBI:15378; formula H, charge 1; SMILES [H+]
Reaction SMILES (left to right): [1*]C(=O)O[C@H]1CC[C@]2(C)C3=C(CC[C@@]2([H])C1(C)C)[C@]1(C)CC[C@]([H])([C@H](C)CCC=C(C)C)[C@@]1(C)CC3.[H]O[H]>>[H][C@@]12CCC3=C(CC[C@@]4(C)[C@@]3(C)CC[C@]4([H])[C@H](C)CCC=C(C)C)[C@@]1(C)CC[C@H](O)C2(C)C.[1*]C(=O)[O-].[H+]
Status: approved, chemically balanced.

Literature: PMID:16835446
